3-phosphonato-D-glycerate(3-)
Type: small molecule
Organism: Homo sapiens
Identifier: CHEBI:58272

Targets:
1. 3-phosphonato-D-glycerate(3-) (small molecule) up-regulates Glycolysis (phenotype). PMID 29388924
2. 3-phosphonato-D-glycerate(3-) (small molecule) up-regulates the quantity of 2-phosphonato-D-glycerate(3-) (small molecule) as its precursor. PMID 24786789
3. 3-phosphonato-D-glycerate(3-) (small molecule) up-regulates the quantity of 3-phosphonatooxypyruvate(3-) (small molecule) as its precursor. PMID 25406093